Dicumarol
Camelus, Comparative Toxicogenomics Database, MeSH D001728

Dicumarol results in decreased activity of protein:
- CRYZ (PMID 9204392)
